quercetin glucoside biosynthesis (Allium) (MetaCyc pathway; reactions matched in BKMS-react)

1. UDP-alpha-D-glucose + quercetin = UDP + quercetin 7-O-beta-D-glucoside
   enzyme: o-dihydroxycoumarin 7-O-glucosyltransferase (EC 2.4.1.104); coniferyl-alcohol glucosyltransferase (EC 2.4.1.111) [Arabidopsis thaliana UGT72E2, UGT72E3]; isoflavone 7-O-glucosyltransferase (EC 2.4.1.170) [Homo sapiens UGT3A1, UGT3A2; Mus musculus Ugt3a1, Ugt3a2]; flavanone 7-O-beta-glucosyltransferase (EC 2.4.1.185) [Homo sapiens UGT3A2; Mus musculus Ugt3a2]; flavonol 7-O-beta-glucosyltransferase (EC 2.4.1.237) [Arabidopsis thaliana UGT71C1, UGT71C4, UGT73B2, UGT74F1, UGT76E12, UGT89B1]; phlorizin synthase (EC 2.4.1.357); flavone 7-O-beta-glucosyltransferase (EC 2.4.1.81)
   note: flavonol 7-O-beta-glucosyltransferase; natural substrates
   ids: KEGG R06810; MetaCyc RXN-8264; BRENDA BS321963,BS445926
2. UDP-alpha-D-glucose + quercetin = quercetin 4'-O-beta-D-glucoside + UDP + H+
   enzyme:  (EC 2.4.1)
   note: natural substrates
   ids: MetaCyc RXN-10788
3. UDP-alpha-D-glucose + quercetin 4'-O-beta-D-glucoside = quercetin 3,4'-O-diglucoside + UDP
   enzyme:  (EC 2.4.1)
   note: natural substrates
   ids: MetaCyc RXN-13765
4. UDP-alpha-D-glucose + quercetin-3-O-beta-D-glucoside = quercetin 3,4'-O-diglucoside + UDP
   enzyme:  (EC 2.4.1)
   note: natural substrates
   ids: MetaCyc RXN-13766
5. UDP-alpha-D-glucose + quercetin 7-O-glucoside = quercetin 3,7-O-diglucoside + UDP
   enzyme:  (EC 2.4.1)
   note: natural substrates
   ids: MetaCyc RXN-13767
6. UDPglucose + quercetin = UDP + quercetin 3-O-glucoside
   enzyme: anthocyanidin 3-O-glucosyltransferase (EC 2.4.1.115); cinnamate beta-D-glucosyltransferase (EC 2.4.1.177) [Arabidopsis thaliana UGT84A1, UGT84A3, UGT84A4]; flavanone 7-O-beta-glucosyltransferase (EC 2.4.1.185) [Homo sapiens UGT3A2; Mus musculus Ugt3a2]; phenol beta-glucosyltransferase (EC 2.4.1.35); phlorizin synthase (EC 2.4.1.357); NDP-glycosyltransferase (EC 2.4.1.384) [Bacillus subtilis subsp. subtilis str. 168 yjiC]; flavonol 3-O-glucosyltransferase (EC 2.4.1.91) [Arabidopsis thaliana UGT71B1, UGT71C1, UGT71C4, UGT71D1, UGT73B3, UGT73B4, UGT73B5, UGT78D2, UGT76E12, UGT89B1]
   note: flavonol 3-O-glucosyltransferase; natural substrates
   ids: KEGG R02158; MetaCyc RXN1F-462; SABIO-RK 13061; BRENDA BS323087,BS445961
7. UDP-glucose + isoquercitrin = UDP + isoquercitrin 7-O-beta-D-glucoside
   enzyme:  (EC 2.4.1); flavonol 7-O-beta-glucosyltransferase (EC 2.4.1.237) [Arabidopsis thaliana UGT71C1, UGT71C4, UGT73B2, UGT74F1, UGT76E12, UGT89B1]
   note: natural substrates
   ids: MetaCyc RXN-8271; BRENDA BS374834
Gene names in square brackets are Swiss-Prot proteins with that EC number.